Pathway: CMP-3-deoxy-D-manno-octulosonate biosynthesis
Organism: Psychromonas ingrahamii (strain DSM 17664 / CCUG 51855 / 37)

Class: Nucleotide-sugar biosynthesis

Sub-pathway: CMP-3-deoxy-D-manno-octulosonate from 3-deoxy-D-manno-octulosonate and CTP
Step 1 of 1: 3-deoxy-manno-octulosonate cytidylyltransferase, gene kdsB (Ping_0903), UniProt A1STD0, EC 2.7.7.38
  3-deoxy-alpha-D-manno-oct-2-ulosonate + CTP = CMP-3-deoxy-beta-D-manno-octulosonate + diphosphate [RHEA:23448]
  Location: Cytoplasm
  Evidence for the pathway: by sequence model
